Organism: Mus musculus
Source: CORUM
Purification: pull down
Reference: PMID 18046414

Subunits (2):
- Ppargc1a (peroxisome proliferative activated receptor, gamma, coactivator 1 alpha): Peroxisome proliferator-activated receptor gamma coactivator 1-alpha
- Yy1 (YY1 transcription factor): Transcriptional repressor protein YY1

Complex: Yy1-Ppargc1a complex
mTOR controls mitochondrial oxidative function to maintain energy homeostasis in response to nutrient and hormonal signals through a YY1-Ppargc1a transcriptional complex. Results indicate that the nutrient sensor mTOR (Frap1) controls mitochondrial respiration by regulating the transcriptional function of the Yy1-Ppargc1a complex by directly altering the physical interaction of the two subunits.
Functions: positive regulation of transcription, DNA-templated; nucleus
Disease: Cells treated with amTOR inhibitor developed symptoms of diabetes.
